Reaction: glycine + S-Substituted L-cysteine = an S-substituted L-cysteinylglycine + H2O
Not balanced or not checked.

The same reaction in each source database:
- KEGG: R-S-Cysteinylglycine + H2O <=> S-Substituted L-cysteine + Glycine

Names: leucyl aminopeptidase; membrane alanyl aminopeptidase; PepB aminopeptidase
EC numbers: 3.4.11.1 (leucyl aminopeptidase); 3.4.11.2 (membrane alanyl aminopeptidase); 3.4.11.23 (PepB aminopeptidase); 3.4.13.-
Source identifiers: KEGG R04951
MetaNetX MNXR149048
